# Hormone
Organism: Homo sapiens
Source: UniProt keyword, keyword

Members (97):
1. ADCYAP1, ADIPOQ, ADM, ADM2, ANGPTL8, APELA, APLN, AVP, BGLAP, C1QTNF12, C1QTNF9, CALCA, CALCB, CCK, CCN3, CGA, CGB1, CGB2, CGB8, COPA, CORT, CRH, CSH1, CSH2, CSHL1, EPO, ERFE, FBN1, FBN2, FNDC5, FSHB, GAL, GALP, GAST, GCG, GDF15, GFRAL, GH1, GH2, GHRL, GIP, GNRH1, GNRH2, GPHA2, GPHB5, HAMP, IAPP, IGF2, INHA, INHBA
2. INHBB, INHBC, INHBE, INS, INSL3, INSL4, INSL5, INSL6, KL, LHB, METRNL, MLN, NPPA, NPPB, NPPC, OSTN, OXT, PMCH, POMC, PPY, PRL, PRLH, PTH, PTHLH, PYY, RETN, RETNLB, RLN1, RLN2, RLN3, SCT, SPX, SST, STC1, STC2, TG, THPO, TOR2A, TRH, TSHB, TTR, UCN, UCN2, UCN3, UTS2, UTS2B, VIP